Type: chemical
Organism: Homo sapiens

Targets:
- [this chemical] down-regulates the activity of RRM2 by chemical inhibition. PMID 14583450

Regulator: hydroxyurea
Identifier: CHEBI:44423